Reaction: trans-4-Hydroxy-L-proline <-> cis-4-Hydroxy-D-proline (SABIO-RK)

Agrobacterium tumefaciens: 4-hydroxyproline epimerase (EC 5.1.1.8), Atu4684 (A9CH01). Source: Prediction and characterization of enzymatic activities guided by sequence similarity and genome neighborhood networks (PMID 24980702).
  trans-4-Hydroxy-L-proline => cis-4-Hydroxy-D-proline; recombinant; pH 8, 25 °C; kcat 0.4 ± 0.02 s^-1, kcat/Km(trans-4-Hydroxy-L-proline) 200 M^-1 s^-1, Km(trans-4-Hydroxy-L-proline) 0.002 ± 0.0003 M
Agrobacterium tumefaciens: 4-hydroxyproline epimerase (EC 5.1.1.8), Atu0398 (A9CKB4). Source: Prediction and characterization of enzymatic activities guided by sequence similarity and genome neighborhood networks (PMID 24980702).
  trans-4-Hydroxy-L-proline => cis-4-Hydroxy-D-proline; recombinant; pH 8, 25 °C; kcat/Km(trans-4-Hydroxy-L-proline) 190 M^-1 s^-1, Km(trans-4-Hydroxy-L-proline) 0.0046 ± 0.002 M, kcat 0.86 ± 0.1 s^-1
Agrobacterium vitis: 4-hydroxyproline epimerase (EC 5.1.1.8), Avi_0518 (B9JQV3). Source: Prediction and characterization of enzymatic activities guided by sequence similarity and genome neighborhood networks (PMID 24980702).
  trans-4-Hydroxy-L-proline => cis-4-Hydroxy-D-proline; recombinant; pH 8, 25 °C; kcat 1.3 ± 0.07 s^-1, Km(trans-4-Hydroxy-L-proline) 0.0056 ± 0.0005 M, kcat/Km(trans-4-Hydroxy-L-proline) 230 M^-1 s^-1
Bacillus cereus: 4-hydroxyproline epimerase (EC 5.1.1.8), BCE_0994 (Q73CS0). Source: Prediction and characterization of enzymatic activities guided by sequence similarity and genome neighborhood networks (PMID 24980702).
  trans-4-Hydroxy-L-proline => cis-4-Hydroxy-D-proline; recombinant; pH 8, 25 °C; kcat 1.2 ± 0.03 s^-1, kcat/Km(trans-4-Hydroxy-L-proline) 370 M^-1 s^-1, Km(trans-4-Hydroxy-L-proline) 0.0032 ± 0.0003 M
Bacillus thuringiensis: 4-hydroxyproline epimerase (EC 5.1.1.8), prdF (Q6HMS9). Source: Prediction and characterization of enzymatic activities guided by sequence similarity and genome neighborhood networks (PMID 24980702).
  trans-4-Hydroxy-L-proline => cis-4-Hydroxy-D-proline; recombinant; pH 8, 25 °C; kcat 0.16 s^-1
Brucella melitensis biotype 1: 4-hydroxyproline epimerase (EC 5.1.1.8), BMEI1586 (Q8YFD6). Source: Prediction and characterization of enzymatic activities guided by sequence similarity and genome neighborhood networks (PMID 24980702).
  trans-4-Hydroxy-L-proline => cis-4-Hydroxy-D-proline; recombinant; pH 8, 25 °C; Km(trans-4-Hydroxy-L-proline) 0.0045 ± 0.001 M, kcat 0.082 ± 0.005 s^-1, kcat/Km(trans-4-Hydroxy-L-proline) 18 M^-1 s^-1
Burkholderia multivorans: 4-hydroxyproline epimerase (EC 5.1.1.8), prdF (A9AKG8). Source: Prediction and characterization of enzymatic activities guided by sequence similarity and genome neighborhood networks (PMID 24980702).
  trans-4-Hydroxy-L-proline => cis-4-Hydroxy-D-proline; recombinant; pH 8, 25 °C; kcat 1.3 ± 0.04 s^-1, kcat/Km(trans-4-Hydroxy-L-proline) 470 M^-1 s^-1, Km(trans-4-Hydroxy-L-proline) 0.0027 ± 0.0003 M
Burkholderia multivorans: 4-hydroxyproline epimerase (EC 5.1.1.8), prdF (A9AQW9). Source: Prediction and characterization of enzymatic activities guided by sequence similarity and genome neighborhood networks (PMID 24980702).
  trans-4-Hydroxy-L-proline => cis-4-Hydroxy-D-proline; recombinant; pH 8, 25 °C; Km(trans-4-Hydroxy-L-proline) 0.011 ± 0.002 M, kcat/Km(trans-4-Hydroxy-L-proline) 530 M^-1 s^-1, kcat 5.6 ± 0.5 s^-1
Burkholderia thailandensis: 4-hydroxyproline epimerase (EC 5.1.1.8), BTH_II2067 (Q2T3J4). Source: Prediction and characterization of enzymatic activities guided by sequence similarity and genome neighborhood networks (PMID 24980702).
  trans-4-Hydroxy-L-proline => cis-4-Hydroxy-D-proline; recombinant; pH 8, 25 °C; Km(trans-4-Hydroxy-L-proline) 0.0014 ± 0.0004 M, kcat 40 ± 4 s^-1, kcat/Km(trans-4-Hydroxy-L-proline) 2.8e+04 M^-1 s^-1
Chromobacterium violaceum: 4-hydroxyproline epimerase (EC 5.1.1.8), CV_2826 (Q7NU77). Source: Prediction and characterization of enzymatic activities guided by sequence similarity and genome neighborhood networks (PMID 24980702).
  trans-4-Hydroxy-L-proline => cis-4-Hydroxy-D-proline; recombinant; pH 8, 25 °C; kcat 70 ± 7 s^-1, Km(trans-4-Hydroxy-L-proline) 0.0068 ± 0.003 M, kcat/Km(trans-4-Hydroxy-L-proline) 1e+04 M^-1 s^-1
Chromohalobacter salexigens: 4-hydroxyproline epimerase (EC 5.1.1.8), Csal_2339 (Q1QV19). Source: Prediction and characterization of enzymatic activities guided by sequence similarity and genome neighborhood networks (PMID 24980702).
  trans-4-Hydroxy-L-proline => cis-4-Hydroxy-D-proline; recombinant; pH 8, 25 °C; Km(trans-4-Hydroxy-L-proline) 0.0025 ± 0.0007 M, kcat/Km(trans-4-Hydroxy-L-proline) 28 M^-1 s^-1, kcat 0.07 ± 0.005 s^-1
Labrenzia aggregata: 4-hydroxyproline epimerase (EC 5.1.1.8), SIAM614_28492 (A0NXQ7). Source: Prediction and characterization of enzymatic activities guided by sequence similarity and genome neighborhood networks (PMID 24980702).
  trans-4-Hydroxy-L-proline => cis-4-Hydroxy-D-proline; recombinant; pH 8, 25 °C; kcat/Km(trans-4-Hydroxy-L-proline) 1.7e+04 M^-1 s^-1, Km(trans-4-Hydroxy-L-proline) 0.0032 ± 0.0005 M, kcat 55 ± 3 s^-1
Labrenzia alexandrii: 4-hydroxyproline epimerase (EC 5.1.1.8), SADFL11_2813 (B9R4E3). Source: Prediction and characterization of enzymatic activities guided by sequence similarity and genome neighborhood networks (PMID 24980702).
  trans-4-Hydroxy-L-proline => cis-4-Hydroxy-D-proline; recombinant; pH 8, 25 °C; kcat/Km(trans-4-Hydroxy-L-proline) 1.6e+04 M^-1 s^-1, kcat 67 ± 5 s^-1, Km(trans-4-Hydroxy-L-proline) 0.0041 ± 0.0008 M
Ochrobactrum anthropi: 4-hydroxyproline epimerase (EC 5.1.1.8), Oant_0439 (A6WW16). Source: Prediction and characterization of enzymatic activities guided by sequence similarity and genome neighborhood networks (PMID 24980702).
  trans-4-Hydroxy-L-proline => cis-4-Hydroxy-D-proline; recombinant; pH 8, 25 °C; kcat 0.064 ± 0.002 s^-1, Km(trans-4-Hydroxy-L-proline) 0.0013 ± 0.0002 M, kcat/Km(trans-4-Hydroxy-L-proline) 49 M^-1 s^-1
Ochrobactrum anthropi: 4-hydroxyproline epimerase (EC 5.1.1.8), Oant_1111 (A6WXX7). Source: Prediction and characterization of enzymatic activities guided by sequence similarity and genome neighborhood networks (PMID 24980702).
  trans-4-Hydroxy-L-proline => cis-4-Hydroxy-D-proline; recombinant; pH 8, 25 °C; Km(trans-4-Hydroxy-L-proline) 0.0071 ± 0.0006 M, kcat 89 ± 2 s^-1, kcat/Km(trans-4-Hydroxy-L-proline) 1.3e+04 M^-1 s^-1
Paracoccus denitrificans: 4-hydroxyproline epimerase (EC 5.1.1.8), hypF (A1BBM5). Source: Prediction and characterization of enzymatic activities guided by sequence similarity and genome neighborhood networks (PMID 24980702).
  trans-4-Hydroxy-L-proline => cis-4-Hydroxy-D-proline; recombinant; pH 8, 25 °C; kcat/Km(trans-4-Hydroxy-L-proline) 630 M^-1 s^-1, kcat 16 ± 2 s^-1, Km(trans-4-Hydroxy-L-proline) 0.025 ± 0.005 M
Pseudomonas putida: 4-hydroxyproline epimerase (EC 5.1.1.8), Pput_1285 (A5VZY6). Source: Prediction and characterization of enzymatic activities guided by sequence similarity and genome neighborhood networks (PMID 24980702).
  trans-4-Hydroxy-L-proline => cis-4-Hydroxy-D-proline; recombinant; pH 8, 25 °C; kcat 26 ± 0.7 s^-1, Km(trans-4-Hydroxy-L-proline) 0.00054 ± 8e-05 M, kcat/Km(trans-4-Hydroxy-L-proline) 4.8e+04 M^-1 s^-1
Rhizobium etli: 4-hydroxyproline epimerase (EC 5.1.1.8), RHE_CH00452 (Q2KD13). Source: Prediction and characterization of enzymatic activities guided by sequence similarity and genome neighborhood networks (PMID 24980702).
  trans-4-Hydroxy-L-proline => cis-4-Hydroxy-D-proline; recombinant; pH 8, 25 °C; Km(trans-4-Hydroxy-L-proline) 0.0021 ± 0.0003 M, kcat/Km(trans-4-Hydroxy-L-proline) 880 M^-1 s^-1, kcat 1.9 ± 0.08 s^-1
Rhizobium meliloti: 4-hydroxyproline epimerase (EC 5.1.1.8), RB0260 (Q92WR9). Source: Prediction and characterization of enzymatic activities guided by sequence similarity and genome neighborhood networks (PMID 24980702).
  trans-4-Hydroxy-L-proline => cis-4-Hydroxy-D-proline; recombinant; pH 8, 25 °C; kcat/Km(trans-4-Hydroxy-L-proline) 14 M^-1 s^-1, kcat 0.089 ± 0.01 s^-1, Km(trans-4-Hydroxy-L-proline) 0.0063 ± 0.002 M
Shewanella loihica: 4-hydroxyproline epimerase (EC 5.1.1.8), Shew_2363 (A3QFI1). Source: Prediction and characterization of enzymatic activities guided by sequence similarity and genome neighborhood networks (PMID 24980702).
  trans-4-Hydroxy-L-proline => cis-4-Hydroxy-D-proline; recombinant; pH 8, 25 °C; kcat 50 ± 6 s^-1, Km(trans-4-Hydroxy-L-proline) 0.012 ± 0.003 M, kcat/Km(trans-4-Hydroxy-L-proline) 4000 M^-1 s^-1
Streptosporangium roseum: 4-hydroxyproline epimerase (EC 5.1.1.8), Sros_6004 (D2AV87). Source: Prediction and characterization of enzymatic activities guided by sequence similarity and genome neighborhood networks (PMID 24980702).
  trans-4-Hydroxy-L-proline => cis-4-Hydroxy-D-proline; recombinant; pH 8, 25 °C; kcat/Km(trans-4-Hydroxy-L-proline) 1800 M^-1 s^-1, Km(trans-4-Hydroxy-L-proline) 0.0078 ± 0.001 M, kcat 14 ± 0.8 s^-1
Xanthomonas campestris: 4-hydroxyproline epimerase (EC 5.1.1.8), XCC2415 (Q8P833). Source: Prediction and characterization of enzymatic activities guided by sequence similarity and genome neighborhood networks (PMID 24980702).
  trans-4-Hydroxy-L-proline => cis-4-Hydroxy-D-proline; recombinant; pH 8, 25 °C; kcat/Km(trans-4-Hydroxy-L-proline) 4.2e+04 M^-1 s^-1, kcat 28 ± 0.4 s^-1, Km(trans-4-Hydroxy-L-proline) 0.00067 ± 5e-05 M